iPSCs: A Preclinical Drug Research Tool for Neurological Disorders
iPSCs: A Preclinical Drug Research Tool for Neurological Disorders. Gabriele Bonaventura, et al. Int J Mol Sci. 2021 May;22(9):4596. PMC8123805, F4

iPSC-based drug testing to treat Parkinson’s Disease. The main pathological characteristics of PD are the presence of Lewy bodies (aggregation and accumulation of the protein α-synuclein), which cause mitochondrial disfunctions, endoplasmatic reticulum (ER) stress and Golgi degradation, leading to cell death in the brain’s basal ganglia. Human iPSC-derived dopaminergic models have facilitated the study of PD, providing amenable systems for drug discovery as well. Promising results derive from drugs targeting the glucocerebrosidase (GCase) pathway. Inactive GCase (in red) can be restored in active GCase (in green) directly using GCase chaperones NCGC758, NCGC607 and novel small molecules, such as S-181, or indirectly using Quinazoline modulators able to trig GCase activator. These compounds reduce lysosome accumulation of α-synuclein in both wildtype and mutant GCase patient-specific iPSC-derived dopaminergic neurons. SNCA aggregates can also be directly targeted by small molecules NPT100-18A, NPT100-14A and their derivatives, which are able to revert the degenerative phenotype. Different drugs, such as isoxazole, coenzyme Q10, rapamycin and GW5074 (a LRRK2 kinase inhibitor) have been tested in iPSC-DA models showing effects in increasing mitochondria respiration and biogenesis. The stress of ER is another drug target to treat PD. A novel unfolded protein response (UPR) modulator, azoramide restore ER function in PLA2G6 D331Y mutant DA neurons. Illustrations used elements from Servier Medical Art (www.servier.fr/servier-medical-art).
